Complex: High-throughput cluster 55
Organism: Saccharomyces cerevisiae S288C
Source: YHTP2008, clusters from affinity purification and mass spectrometry

Subunits:
- LHP1
- SEC65
- SRP14
- SRP21
- SRP54
- SRP68
- SRP72

Related known complex: Signal recognition particle (SRP)